# ATP-dependent RNA helicase DDX53
KEGG ortholog K21869
Symbol: DDX53, CAGE
EC: 5.6.2.7

Functional classification
- KEGG Orthology (KO) > Brite Hierarchies > Protein families: genetic information processing > Chromosome and associated proteins
- Enzymes > 5. Isomerases > 5.6  Isomerases altering macromolecular conformation > 5.6.2  Enzymes altering nucleic acid conformation > 5.6.2.7  DEAD-box RNA helicase
- Chromosome and associated proteins > Eukaryotic type > Histone modification proteins > HDAC complexes > Other HDAC associated proteins

Genes in model organisms
- Homo sapiens (human): DDX53

Cross-references
- GO: 0003724

References
- Cho B et al. Identification and characterization of a novel cancer/testis antigen gene CAGE. Biochem Biophys Res Commun 292:715-26 (2002) PMID:11922625
